Kcnmb1 (MGI:MGI:1334203)
GO-CAM causal activity model. Organism: Mus musculus.

Annotated activities:
- Kcnmb1 has calcium-activated potassium channel activity [PMID 12388098]
Other statements:
- Kcnmb1 (located in membrane (part of parotid gland; part of acinar cell)) [PMID 12388098]
- Kcnmb1 (part of voltage-gated potassium channel complex) [PMID 12388098]